Tetrahydrofolylpolyglutamate biosynthesis in Bos taurus (Bovine)

Class: Cofactor biosynthesis

Member: Folylpolyglutamate synthase, mitochondrial, gene FPGS, UniProt A6H751, EC 6.3.2.17
  (6S)-5,6,7,8-tetrahydrofolyl-(gamma-L-Glu)(n) + L-glutamate + ATP = (6S)-5,6,7,8-tetrahydrofolyl-(gamma-L-Glu)(n+1) + ADP + phosphate + H(+) [RHEA:10580]
  Cofactors: a monovalent cation
  Location: Mitochondrion inner membrane. Mitochondrion matrix. Cytoplasm
  Function: Catalyzes conversion of folates to polyglutamate derivatives allowing concentration of folate compounds in the cell and the intracellular retention of these cofactors, which are important substrates for most of the folate-dependent enzymes that are involved in one-carbon transfer reactions involved in purine, pyrimidine and amino acid synthesis.
